One subsystem of Bordbar2011_TissueSpecific-Hepatocyte_MetabolicNetwork (BioModels MODEL1111070001), a genome-scale metabolic model of Homo sapiens: 30 reactions and 121 genes.

1. adenylate kinase, mitochondrial, EC 2.7.4.3
   AMP + ATP <-> 2 ADP  (mitochondrion)
   Genes: NM_013410.2 or NM_001005353.1 or NM_203464.1 or NM_001625.2 or NM_013411.3

2. adenylate cyclase, EC 4.6.1.1
   ATP -> cAMP + Diphosphate  (cytoplasm)
   Genes: NM_001116.2 or NM_001115.1 or NM_001114.2 or NM_015270.2 or NM_020983.2 or NM_183357.1 or NM_139247.2 or NM_004036.2 or NM_020546.1 or NM_021116.1 or NM_018417.2

3. 3',5'-cyclic-nucleotide phosphodiesterase, EC 3.1.4.17, 3.1.4.53
   cAMP + H2O -> AMP + H+  (cytoplasm)
   Genes: NM_001098819.1 or NM_001077196.1 or NM_001111308.1 or NM_001111309.1 or NM_001104631.1 or NM_001077197.1 or NM_001037340.1 or NM_001029852.1 or NM_002600.3 or NM_001029851.1 or NM_006202.1 or NM_001098818.1 or NM_001077358.1 or NM_006203.3 or NM_000923.1 or NM_001037341.1 or NM_001111307.1 or NM_016953.2 or NM_003719.2 or NM_006661.1 or NM_002604.1 or NM_002603.1 or NM_018945.3 or NM_005020.1 or NM_000924.2 or NM_001003683.1 or NM_005019.3 or NM_002599.1 or NM_000922.2 or NM_000921.3 or NM_002605.2 or NM_173454.1 or NM_001037339.1 or NM_001029854.1 or NM_001029853.1

4. cytidine kinase (ATP), EC 2.7.1.213, 2.7.1.48
   ATP + Cytidine -> ADP + CMP + H+  (cytoplasm)
   Genes: NM_031432.1 or NM_012474.3

5. cytidylate kinase (CMP), mitochondrial, EC 2.7.4.14, 2.7.4.25
   ATP + CMP <-> ADP + CDP  (mitochondrion)
   Genes: NM_207315.1

6. deoxyuridine kinase (ATP:Deoxyuridine), EC 2.7.1.145, 2.7.1.21
   ATP + Deoxyuridine -> ADP + dUMP + H+  (cytoplasm)
   Genes: NM_003258.1

7. thymidylate synthase
   dUMP + 5,10-Methylenetetrahydrofolate <-> 7,8-Dihydrofolate + dTMP  (cytoplasm)
   Genes: NM_001071.1

8. dTMP kinase, EC 2.7.4.12, 2.7.4.13, 2.7.4.9
   ATP + dTMP <-> ADP + dTDP  (cytoplasm)
   Genes: NM_012145.2

9. nucleoside-diphosphate kinase (ATP:dTDP), EC 2.7.4.6
   ATP + dTDP <-> ADP + dTTP  (cytoplasm)
   Genes: (NM_000269.2 and NM_001018139.1) or NM_197972.1 or NM_013330.3 or NM_005793.3 or NM_002513.2 or (NM_000269.2 and NM_001018137.1) or (NM_001018137.1 and NM_198175.1) or (NM_000269.2 and NM_001018138.1) or (NM_001018139.1 and NM_198175.1) or (NM_001018138.1 and NM_198175.1) or (NM_000269.2 and NM_002512.2) or (NM_002512.2 and NM_198175.1)

10. guanylate cyclase, EC 4.6.1.1, 4.6.1.2
   GTP -> 3',5'-Cyclic GMP + Diphosphate  (cytoplasm)
   Genes: NM_000180.1 or NM_001522.1 or NM_004963.1 or (NM_000855.1 and NM_000857.1) or (NM_000856.2 and NM_000857.1) or NM_003995.3 or NM_000906.2

11. 3',5'-cyclic-nucleotide phosphodiesterase, EC 3.1.4.17, 3.1.4.35
   3',5'-Cyclic GMP + H2O -> GMP + H+  (cytoplasm)
   Genes: NM_001077197.1 or NM_001077196.1 or NM_001077358.1 or NM_001001571.1 or NM_001001585.1 or NM_001001580.1 or NM_001001570.1 or NM_005019.3 or NM_002599.1 or NM_000922.2 or NM_000921.3 or (NM_000283.1 and NM_000440.1 and NM_002601.2 and NM_002602.1 and NM_006204.2) or (NM_000283.1 and NM_000440.1 and NM_002601.2 and NM_006204.2 and NM_006205.1) or NM_033437.2 or NM_016953.2 or NM_001001577.1 or NM_001001584.1 or NM_001001581.1 or NM_001001568.1 or NM_001001569.1 or NM_001001576.1 or NM_001001573.1 or NM_001001572.1 or NM_001001575.1 or NM_001001582.1 or NM_001001579.1 or NM_001001574.1 or NM_001001583.1 or NM_001001567.1 or NM_002606.2 or NM_006661.1 or NM_033430.2 or NM_001083.3 or NM_005020.1 or NM_000924.2 or NM_001003683.1 or NM_001001578.1

12. guanylate kinase (GMP:ATP), EC 2.7.4.8
   ATP + GMP <-> ADP + GDP  (cytoplasm)
   Genes: NM_000858.4

13. IMP dehydrogenase, EC 1.1.1.205
   H2O + IMP + Nicotinamide adenine dinucleotide -> H+ + Nicotinamide adenine dinucleotide - reduced + Xanthosine 5'-phosphate  (cytoplasm)
   Genes: NM_000884.2 or NM_000883.2 or NM_183243.1 or NM_001102605.1

14. GMP synthase (glutamine-hydrolysing), EC 6.3.5.2
   ATP + L-Glutamine + H2O + Xanthosine 5'-phosphate -> AMP + L-Glutamate + GMP + 2 H+ + Diphosphate  (cytoplasm)
   Genes: NM_003875.2

15. nucleoside-diphosphate kinase (ATP:GDP), EC 2.7.4.6
   ATP + GDP <-> ADP + GTP  (cytoplasm)
   Genes: (NM_000269.2 and NM_001018138.1) or (NM_001018139.1 and NM_198175.1) or (NM_000269.2 and NM_002512.2) or NM_013330.3 or NM_005793.3 or NM_197972.1 or (NM_000269.2 and NM_001018137.1) or (NM_001018137.1 and NM_198175.1) or NM_002513.2 or (NM_001018138.1 and NM_198175.1) or (NM_000269.2 and NM_001018139.1) or (NM_002512.2 and NM_198175.1)

16. nucleoside-diphosphate kinase (ATP:UDP), EC 2.7.4.6
   ATP + UDP <-> ADP + UTP  (cytoplasm)
   Genes: (NM_000269.2 and NM_001018138.1) or (NM_000269.2 and NM_002512.2) or (NM_001018138.1 and NM_198175.1) or (NM_000269.2 and NM_001018139.1) or (NM_002512.2 and NM_198175.1) or NM_197972.1 or NM_013330.3 or NM_005793.3 or (NM_000269.2 and NM_001018137.1) or (NM_001018137.1 and NM_198175.1) or NM_002513.2 or (NM_001018139.1 and NM_198175.1)

17. CTP synthase (NH3), EC 6.3.4.2
   ATP + Ammonium + UTP -> ADP + CTP + 2 H+ + Phosphate  (cytoplasm)
   Genes: NM_001905.1

18. nucleoside-diphosphate kinase (ATP:CDP), EC 2.7.4.6
   ATP + CDP <-> ADP + CTP  (cytoplasm)
   Genes: (NM_000269.2 and NM_001018138.1) or (NM_001018138.1 and NM_198175.1) or (NM_000269.2 and NM_002512.2) or (NM_000269.2 and NM_001018139.1) or (NM_002512.2 and NM_198175.1) or NM_197972.1 or NM_013330.3 or NM_005793.3 or (NM_001018137.1 and NM_198175.1) or NM_002513.2 or (NM_000269.2 and NM_001018137.1) or (NM_001018139.1 and NM_198175.1)

19. 5'-nucleotidase (AMP), EC 3.1.3.5
   AMP + H2O -> Adenosine + Phosphate  (cytoplasm)
   Genes: NM_001002006.1 or NM_033253.2 or NM_012229.2

20. ribonucleoside-diphosphate reductase (ADP), EC 1.17.4.1
   ADP + Reduced thioredoxin -> dADP + H2O + Oxidized thioredoxin  (cytoplasm)
   Genes: (NM_001033.2 and NM_001034.1) and NM_003329.2

21. nucleoside-diphosphate kinase (ATP:dADP), EC 2.7.4.6
   ATP + dADP <-> ADP + dATP  (cytoplasm)
   Genes: (NM_000269.2 and NM_001018139.1) or NM_197972.1 or NM_013330.3 or NM_005793.3 or NM_002513.2 or (NM_000269.2 and NM_001018137.1) or (NM_001018137.1 and NM_198175.1) or (NM_000269.2 and NM_001018138.1) or (NM_001018139.1 and NM_198175.1) or (NM_001018138.1 and NM_198175.1) or (NM_000269.2 and NM_002512.2) or (NM_002512.2 and NM_198175.1)

22. ribonucleoside-diphosphate reductase (GDP), EC 1.17.4.1
   GDP + Reduced thioredoxin -> dGDP + H2O + Oxidized thioredoxin  (cytoplasm)
   Genes: (NM_001033.2 and NM_001034.1) and NM_003329.2

23. nucleoside-diphosphate kinase (ATP:dGDP), EC 2.7.4.6
   ATP + dGDP <-> ADP + dGTP  (cytoplasm)
   Genes: (NM_001018138.1 and NM_198175.1) or (NM_002512.2 and NM_198175.1) or NM_005793.3 or NM_002513.2 or (NM_001018137.1 and NM_198175.1) or (NM_000269.2 and NM_001018137.1) or NM_197972.1 or NM_013330.3 or (NM_000269.2 and NM_001018139.1) or (NM_000269.2 and NM_001018138.1) or (NM_001018139.1 and NM_198175.1) or (NM_000269.2 and NM_002512.2)

24. ribonucleoside-diphosphate reductase (CDP), EC 1.17.4.1
   CDP + Reduced thioredoxin -> dCDP + H2O + Oxidized thioredoxin  (cytoplasm)
   Genes: (NM_001033.2 and NM_001034.1) and NM_003329.2

25. nucleoside-diphosphatase (dCDP), EC 3.6.1.12, 3.6.1.6
   dCDP + H2O -> dCMP + H+ + Phosphate  (cytoplasm)
   Genes: NM_004901.1

26. nucleoside-diphosphate kinase (ATP:dCDP), EC 2.7.4.6
   ATP + dCDP <-> ADP + dCTP  (cytoplasm)
   Genes: (NM_000269.2 and NM_001018138.1) or (NM_001018139.1 and NM_198175.1) or NM_197972.1 or NM_013330.3 or NM_005793.3 or NM_002513.2 or (NM_000269.2 and NM_001018137.1) or (NM_001018137.1 and NM_198175.1) or (NM_001018138.1 and NM_198175.1) or (NM_000269.2 and NM_002512.2) or (NM_000269.2 and NM_001018139.1) or (NM_002512.2 and NM_198175.1)

27. ribonucleoside-diphosphate reductase (UDP), EC 1.17.4.1
   Reduced thioredoxin + UDP -> dUDP + H2O + Oxidized thioredoxin  (cytoplasm)
   Genes: (NM_001033.2 and NM_001034.1) and NM_003329.2

28. nucleoside-diphosphatase (dUDP), EC 3.6.1.23
   dUDP + H2O -> dUMP + H+ + Phosphate  (cytoplasm)
   Genes: NM_001025248.1 or NM_001025249.1 or NM_001948.3

29. nucleoside-diphosphate kinase (ATP:dUDP), EC 2.7.4.6
   ATP + dUDP <-> ADP + dUTP  (cytoplasm)
   Genes: (NM_000269.2 and NM_001018138.1) or (NM_001018139.1 and NM_198175.1) or (NM_001018138.1 and NM_198175.1) or (NM_000269.2 and NM_002512.2) or NM_197972.1 or NM_013330.3 or NM_005793.3 or NM_002513.2 or (NM_000269.2 and NM_001018137.1) or (NM_001018137.1 and NM_198175.1) or (NM_000269.2 and NM_001018139.1) or (NM_002512.2 and NM_198175.1)

30. thymidine kinase (ATP:thymidine), EC 2.7.1.145, 2.7.1.21
   ATP + Thymidine -> ADP + dTMP + H+  (cytoplasm)
   Genes: NM_003258.1

Subsystem: Nucleotides